Type: complex
Organism: Homo sapiens

Curated causal relations that act on it:
- CCZ1 (Vacuolar fusion protein CCZ1 homolog) is a component of [this complex].
  Evidence (PMID 33144569): We conclude that mammalian Mon1, Ccz1 and C18orf8 form a stable trimeric complex, the MCC complex, of which C18orf8 is a core component. The Mon1-Ccz1-C18orf8 complex is responsible for mammalian Rab7 activation. The trimeric Mon1-Ccz1-C18orf8 (MCC) complex therefore acts as an activating GEF for mammalian Rab7 and its role in late endosomal trafficking and LDL-cholesterol uptake can be specifically by-passed by a constitutively active Rab7 (Q67L) or by Rab7GAP depletion.
- MON1A (Vacuolar fusion protein MON1 homolog A) is a component of [this complex].
  Evidence (PMID 33144569): We conclude that mammalian Mon1, Ccz1 and C18orf8 form a stable trimeric complex, the MCC complex, of which C18orf8 is a core component. The Mon1-Ccz1-C18orf8 complex is responsible for mammalian Rab7 activation. The trimeric Mon1-Ccz1-C18orf8 (MCC) complex therefore acts as an activating GEF for mammalian Rab7 and its role in late endosomal trafficking and LDL-cholesterol uptake can be specifically by-passed by a constitutively active Rab7 (Q67L) or by Rab7GAP depletion.
- RMC1 (Regulator of MON1-CCZ1 complex) is a component of [this complex].
  Evidence (PMID 33144569): We conclude that mammalian Mon1, Ccz1 and C18orf8 form a stable trimeric complex, the MCC complex, of which C18orf8 is a core component. The Mon1-Ccz1-C18orf8 complex is responsible for mammalian Rab7 activation. The trimeric Mon1-Ccz1-C18orf8 (MCC) complex therefore acts as an activating GEF for mammalian Rab7 and its role in late endosomal trafficking and LDL-cholesterol uptake can be specifically by-passed by a constitutively active Rab7 (Q67L) or by Rab7GAP depletion.

Regulated entity: MON1-CCZ1 guanyl-nucleotide exchange factor complex, MON1A variant
Identifier: SIGNOR-C634
Members: CCZ1, MON1A, RMC1